OPC8-3-ketoacyl-CoA (cpd22981) in ModelSEED biochemistry

formula C39H58N7O19P3S, charge -4, mass 1057.0; SMILES CC/C=C\C[C@@H]1C(=O)CC[C@@H]1CCCCCC(=O)CC(=O)SCCNC(=O)CCNC(=O)[C@H](O)C(C)(C)COP(=O)([O-])OP(=O)([O-])OC[C@H]1O[C@@H](n2cnc3c(N)ncnc32)[C@H](O)[C@@H]1OP(=O)([O-])[O-]; InChIKey YYCCMACTOAJGGW-OZVHGMPNSA-J

Synonyms: 3-oxo-2-(cis-2'-pentenyl)-cyclopentane-1-(3-oxooctanoyl)-CoA

MetaCyc CPD-11520

Formed in:
- NAD + OPC8-3-hydroxyacyl-CoA <=> NADH + H+ + OPC8-3-ketoacyl-CoA (rxn21061, EC 1.1.1.35)
- OPC8-3-ketoacyl-CoA [inside] <=> OPC8-3-ketoacyl-CoA [outside] (rxn32691)
Consumed in:
- CoA + OPC8-3-ketoacyl-CoA <=> Acetyl-CoA + OPC6-CoA (rxn21062, EC 2.3.1.16)